# The Apoptosis Cell Death Regulator (ACDR) Family (TC 8.A.217)

Transporter Classification Database family. Class 8: Accessory Factors Involved in Transport; subclass 8.A: Auxiliary transport proteins.

The Apoptosis Cell Death Regulator (ACDR) Family A huge protein machine regulates cell death in mammals and other animals. In humans, it consists of IAPs, inhibitors of apoptosis, that contain at least one (and often more) baculoviral IAP repeats (BIRs). One such IAP is BIRC6, the largest IAP of 4857 aas, with only one BIR repeat, although this protein exists as a dimer of about 9,700 aas. It controls cell fate. Then there are Second Mitochondrial-derived Activators of Caspases (SMACs) with four amino acid motifs that bind to BIR repeats in IAPs (inhibitors of apoptosis). HTRA2 is an apoptotic protease as well as a ubiquitin ligase for caspases 3, 7 and 9. Caspases are thiol proteases involved in different programmed cell death processes, such as apoptosis, pyroptosis and granzyme-mediated programmed cell death, by proteolytically cleaving target proteins (Fernandes-Alnemri et al. 1995). Caspase3 = CPP3 of 277 aas (P42574); Caspase7 = MCH3 of 303 aas (P55210); Caspase9 = MCH6 of 416 aas (P55211), and HTRA27 = Omi of 458 aas (O43464).